PNMAL1: innate immunity interactions
Curated in InnateDB. Organism: Homo sapiens.

- IKBKG interacts with PNMAL1 (physical association). protein array, PMID 20098747